SPS1 (SGD:S000002931)
Organism: Saccharomyces cerevisiae S288C
Type: Gene Ontology causal activity model

Annotated activities:
- SPS1 acts in negative regulation of protein localization to nucleolus (happens during meiotic anaphase II; input CDC14) [mutant phenotype: PMID 32788308]
- SPS1 acts in meiotic spindle disassembly [mutant phenotype: PMID 32788308]
- SPS1 acts in positive regulation of ascospore-type prospore membrane formation [mutant phenotype: PMID 27182947]
- SPS1 acts in ascospore wall assembly [mutant phenotype: PMID 15755916]
- SPS1 acts in ascospore formation [mutant phenotype: PMID 3023934]
- SPS1 has protein kinase activity [high throughput direct assay: PMID 16319894]
Other statements:
- SPS1 (located in cytoplasm) [high throughput direct assay: PMID 14562095]
- SPS1 (located in nucleus) [high throughput direct assay: PMID 14562095]
- SPS1 (located in prospore membrane) [direct assay: PMID 27182947]